Sensor protein creC (creC, PA0464)

Organism: Pseudomonas aeruginosa PAO1
Location: Cell inner membrane; Multi-pass membrane protein
General function: Signal transduction mechanisms
Specific function: Member of the two-component regulatory system creC/creB involved in catabolic regulation. CreC may function as a membrane- associated protein kinase that phosphorylates creB in response to environmental signals. CreC can also phosphorylate phoB

Reactions:
Adenosine triphosphate + protein L-histidine => ADP + protein N-phospho-L-histidine

Metabolites:
Adenosine triphosphate; ADP

Gene Ontology:
Component: cell part; integral to membrane; intrinsic to membrane; membrane; membrane part
Function: adenyl nucleotide binding; adenyl ribonucleotide binding; ATP binding; binding; catalytic activity; kinase activity; molecular transducer activity; nucleoside binding; protein histidine kinase activity; protein kinase activity; purine nucleoside binding; signal transducer activity; transferase activity; transferase activity, transferring phosphorus-containing groups; two-component sensor activity
Process: biological regulation; cellular metabolic process; metabolic process; peptidyl-histidine phosphorylation; phosphate metabolic process; phosphorus metabolic process; phosphorylation; protein amino acid phosphorylation; regulation of biological process; regulation of cellular process; signal transduction